Cell cycle - Caulobacter
KEGG reference pathway map04112
Class: Cellular Processes > Cell growth and death

Cell cycle progression of Caulobacter crescentus is implemented by an elaborate transcriptional regulatory network. During the life cycle, Caulobacter divides asymmetrically producing two distinct cell types with specialized development programs. The sessile stalked cell immediately initiates a new round of division cycle, whereas the motile swarmer cell remains in the G1 phase for a defined interval before differentiating into the stalked cell and entering into the S phase. The division process is centered around three master regulator proteins, DnaA, GcrA, and CtrA. DnaA and GcrA together drive the synthesis of proteins needed to complete DNA replication. CtrA controls the transcription of a diverse group of genes, which are required for essential morphological, metabolic, and cell cycle events.

Interactions and regulation:
- Key: -> activation, -| inhibition, => induced expression, =| repressed expression, --- binding, -+- dissociation, ..> indirect effect, -/- lost interaction, ... state change.
- aspartyl protease family protein -> podJ
- podJ --- pleC
- pleC -> pleD (phosphorylation)
- pleC -| divK (dephosphorylation)
- pleC --- divJ
- divK -| cckA
- cckA -> chpT (phosphorylation)
- chpT -> ctrA (phosphorylation)
- chpT -| cpdR (phosphorylation)
- ctrA => divK; hfaA; hfaB; ftsQ; ftsZ; ftsA; ftsW; murG; ccrM; flp; pleD; dgcB; rcdA
- ctrA =| podJ
- divJ -> divK; pleD (phosphorylation)
- dnaA => gcrA; podJ; dnaB
- gcrA => ctrA; podJ; pleC
- gcrA =| dnaB
- lon -| ccrM
- the complex of clpP + clpX -| pdeA; ctrA
- the complex of clpP + clpX -| cpdR
- pdeA -| dgcB

Orthologs on the map:
- ATP-dependent Lon protease (lon, K01338) [EC 3.4.21.53]: human LONP2; E. coli lon
- ATP-dependent Clp protease, protease subunit (clpP, CLPP, K01358) [EC 3.4.21.92]: human CLPP; E. coli clpP
- chromosomal replication initiator protein (dnaA, K02313): E. coli dnaA
- replicative DNA helicase (dnaB, K02314) [EC 5.6.2.3]: E. coli dnaB
- two-component system, cell cycle response regulator (pleD, K02488) [EC 2.7.7.65]
- UDP-N-acetylglucosamine--N-acetylmuramyl-(pentapeptide) pyrophosphoryl-undecaprenol N-acetylglucosamine transferase (murG, K02563) [EC 2.4.1.227]: E. coli murG
- pilus assembly protein Flp/PilA (flp, pilA, K02651)
- cell division protein FtsZ (ftsZ, K03531): E. coli ftsZ
- ATP-dependent Clp protease ATP-binding subunit ClpX (clpX, CLPX, K03544): human CLPX; budding yeast MCX1; E. coli clpX
- peptidoglycan glycosyltransferase (ftsW, spoVE, K03588) [EC 2.4.99.28]: E. coli ftsW
- cell division protein FtsQ (ftsQ, K03589): E. coli ftsQ
- cell division protein FtsA (ftsA, K03590): E. coli ftsA
- aspartyl protease family protein (K06985)
- two-component system, cell cycle sensor histidine kinase PleC (pleC, K07716) [EC 2.7.13.3]
- two-component system, cell cycle sensor histidine kinase DivJ (divJ, K11357) [EC 2.7.13.3]
- two-component system, cell cycle response regulator DivK (divK, K11443)
- regulator of sigma E protease (rseP, K11749) [EC 3.4.24.-]: E. coli rseP
- c-di-GMP-specific phosphodiesterase (pdeA, K13245) [EC 3.1.4.52]
- modification methylase (ccrM, K13581) [EC 2.1.1.72]
- localization factor PodJL (podJ, K13582)
- GcrA cell cycle regulator (gcrA, K13583)
- two-component system, cell cycle response regulator CtrA (ctrA, K13584)
- holdfast attachment protein HfaA (hfaA, K13585)
- holdfast attachment protein HfaB (hfaB, K13586)
- two-component system, cell cycle sensor histidine kinase and response regulator CckA (cckA, K13587) [EC 2.7.13.3]
- histidine phosphotransferase ChpT (chpT, K13588)
- two-component system, cell cycle response regulator CpdR (cpdR, K13589)
- diguanylate cyclase (dgcB, K13590) [EC 2.7.7.65]
- two-component system, cell cycle response regulator PopA (popA, K13591)
- regulator of CtrA degradation (rcdA, K13592)
- cyclic-di-GMP phosphodiesterase, flagellum assembly factor TipF (tipF, K13593)

Compounds:
- 3',5'-Cyclic diGMP (C16463)

Related pathways:
- Two-component system (map02020)
- Bacterial chemotaxis (map02030)
- Flagellar assembly (map02040)

Cross-references:
- GO: 0000278

References:
- Shen X et al. Architecture and inherent robustness of a bacterial cell-cycle control system. Proc Natl Acad Sci U S A 105:11340-5 (2008) doi:10.1073/pnas.0805258105
- Curtis PD and Brun YV. Getting in the loop: regulation of development in Caulobacter crescentus. Microbiol Mol Biol Rev 74:13-41 (2010) doi:10.1128/MMBR.00040-09
- Skerker JM and Laub MT. Cell-cycle progression and the generation of asymmetry in Caulobacter crescentus. Nat Rev Microbiol 2:325-37 (2004) doi:10.1038/nrmicro864
- Jenal U and Galperin MY. Single domain response regulators: molecular switches with emerging roles in cell organization and dynamics. Curr Opin Microbiol 12:152-60 (2009) doi:10.1016/j.mib.2009.01.010
- Thanbichler M. Spatial regulation in Caulobacter crescentus. Curr Opin Microbiol 12:715-21 (2009) doi:10.1016/j.mib.2009.09.013
- Jenal U. The role of proteolysis in the Caulobacter crescentus cell cycle and development. Res Microbiol 160:687-95 (2009) doi:10.1016/j.resmic.2009.09.006
- Hengge R. Principles of c-di-GMP signalling in bacteria. Nat Rev Microbiol 7:263-73 (2009) doi:10.1038/nrmicro2109
- Goley ED et al. Dynamic chromosome organization and protein localization coordinate the regulatory circuitry that drives the bacterial cell cycle. Cold Spring Harb Symp Quant Biol 74:55-64 (2009) doi:10.1101/sqb.2009.74.005
- Li S et al. Temporal controls of the asymmetric cell division cycle in Caulobacter crescentus. PLoS Comput Biol 5:e1000463 (2009) doi:10.1371/journal.pcbi.1000463
- PubMed ids linked to this entry: 15031731, 18685108, 19246239, 19287449, 19680425, 19687139, 19781638, 19854671, 20197497
